# Bentonite (JP18/NF)
KEGG drug D03084
Also called: Bentonite (TN)

Efficacy:
- Pharmaceutic aid (suspending)

Classification:
- Drugs listed in the Japanese Pharmacopoeia > Chemicals

Cross-references:
- CAS: 1302-78-9
- PubChem: 17397239
- NIKKAJI: J203.769F
